# PIAS1
Organism: Homo sapiens
Modification: sumoylation
Protein name: E3 SUMO-protein ligase PIAS1

Substrates and sites (the sources may list a subunit or partner of the modifying enzyme):
AKT1: Lys276 [SIGNOR; PMID 23884910]
DDX5: Lys53 [SIGNOR; PMID 17369852]
FHL1: Lys144 [SIGNOR; PMID 17509614]
NR5A1: Lys119 [HPRD; PMID 15192080]; Lys194 [HPRD; PMID 15192080]
PRDM1: Lys816 [SIGNOR; PMID 22555612]
SATB2: Lys233 [HPRD, SIGNOR; PMID 14701874]; Lys350 [HPRD, SIGNOR; PMID 14701874]